Pathway figure: Recent Advances in the Mechanisms and Applications of Astragalus Polysaccharides in Liver Cancer Treatment: An Overview
Paper: Recent Advances in the Mechanisms and Applications of Astragalus Polysaccharides in Liver Cancer Treatment: An Overview. Wang Wang, et al. Molecules. 2025 Jul;30(13). PMC12250682, F4
Candidate Homo sapiens genes, from OCR of the figure and alias matching: MAP1LC3B, BECN1, GTF2H1, SQSTM1, KHDRBS1, NUP62, DCTN4, KLK3, SH2B2, PIK3CA, PIK3CB, PIK3CD, PIK3CG, PIK3R3, PIK3R4, PIK3R5, PIK3R6, PIK3R1, PIK3R2, AKT1, AKT2, AKT3, MTOR

Caption: Astragalus polysaccharides (APS) regulate autophagy and inhibit liver cancer cell proliferation through the PI3K/AKT/mTOR signalling pathway
